microRNA: hsa-miR-215-3p
Species: Mus musculus
Database: miRTarBase
Content: experimentally tested microRNA to target interactions; genes are those of the organism named

Weak evidence from HITS-CLIP聽, PMID 24038734 (1):
- Fbxo6 (F-box protein 6)
